MNXR130336: reaction in the MetaNetX namespace

Reaction: acetyl-CoA (MNXM1104266) + Fortimicin (MNXM167743) = N6'-Acetylfortimicin (MNXM168639) + CoA (MNXM727276)
Not balanced or not checked.
Compounds:
- acetyl-CoA (MNXM1104266; chebi:57288), C23H34N7O17P3S, charge -4, SMILES CC(=O)SCCNC(=O)CCNC(=O)[C@H](O)C(C)(C)COP(=O)([O-])OP(=O)([O-])OC[C@H]1O[C@@H](N2C=NC3=C2N=CN=C3N)[C@H](O)[C@@H]1OP(=O)([O-])[O-]
- Fortimicin (MNXM167743; sabiorkM:26298)
- N6'-Acetylfortimicin (MNXM168639; sabiorkM:26297)
- CoA (MNXM727276; chebi:57287), C21H32N7O16P3S, charge -4, SMILES CC(C)(COP(=O)([O-])OP(=O)([O-])OC[C@H]1O[C@@H](N2C=NC3=C2N=CN=C3N)[C@H](O)[C@@H]1OP(=O)([O-])[O-])[C@@H](O)C(=O)NCCC(=O)NCCS
EC numbers: 2.3.1

The same reaction in each source database:
- SABIO-RK 11237: Acetyl-CoA + Fortimicin = Coenzyme A + N6'-Acetylfortimicin
